Pathway figure: The immune system by the insulin receptor in health and disease
Paper: Regulation of the immune system by the insulin receptor in health and disease. Priya Makhijani, et al. Front Endocrinol (Lausanne). 2023;14:1128622. PMC10040865, F1

Caption: Insulin crosstalk with immune signalling pathways in macrophages. PAMPs/DAMPs trigger surface and endosomal TLRs, signalling largely via MyD88 to NF-kB to drive cytokine production, proliferation, and scavenger receptor expression. InsR/IGF1R signals through MAPK and Akt/mTORC1 to boost cytokine production and proliferation, supporting the TLR response. These signalling events also drive downstream metabolic programming to support the redox balance and energetic demands, promoting an inflammatory phenotype. Activation of mTORC1 also blocks autophagy, which provides substrates for OXPHOS. Various points of crosstalk exist between InsR, PRRs, cytokine receptor, and nutrient sensing responses can also drive insulin resistance via negative feedback mechanisms (dotted lines), for example in cases of chronic hyperinsulinemia. The degree to which each intersecting pathway is stimulated likely determines the nature of the pleiotropic phenotypes seen in IR macrophages. PAMPs, Pathogen-associated molecular patters; DAMPs, Damage-associated molecular patterns; OXPHOS, Oxidative phosphorylation; PRR, pattern recognition receptor; TLR, Toll-like receptor; MyD88, Myeloid differentiation primary response 88; NF-kB, Nuclear factor kappa B; InsR, Insulin receptor; IGF1R, Insulin-like growth factor 1 receptor; ERK, extracellular regulated kinase; mTORC1, mammalian target of rapamycin complex 1.
